# Escherichia coli O8 O-antigen
KEGG glycan G12937
Also called: (Man)3 (*)2

## Properties
  Composition: (Man)3 (*)2

## Classification
  O-antigens > Escherichia

## Cross-references
  CCSD
  GlyTouCan: G40440IC
  JCGGDB: JCGG-STR027744

## References
  Jansson PE et al. Structural studies of the O-antigen polysaccharides of Klebsiella O5 and Escherichia coli O8. Carbohydr Res 145:59-66 (1985) PMID:3912042
  Aucken HM and Pitt TL. Serological relationships of the O antigens of Klebsiella pneumoniae O5, Escherichia coli O8 and a new O serotype of Serratia marcescens. FEMS Microbiol Lett 64:93-7 (1991) PMID:1713181
  Oxley D and Wilkinson SG. Structure of a mannan isolated from the lipopolysaccharide of the reference strain (S3255) for a new serogroup of Serratia marcescens. Carbohydr Res 212:213-7 (1991) PMID:1959117
